KEAP1 (kelch like ECH associated protein 1)
Homo sapiens, CollecTRI2

Regulator class: candidate transcription cofactor
Content: signed links from curated resources and from text mining of abstracts (ExTRI2); counts in brackets are statements of an increase or a decrease

Activated targets (74):
- SOD1 (superoxide dismutase 1): ExTRI2 (9 up, 3 down); PMID 35739979, 37447162, 32713252, 34246709, 34166692, 38170368, 33479888, 34153850 and 9 more
- KRAS (KRas proto-oncogene, GTPase): ExTRI2; PMID 37932729
- IL2 (interleukin 2): ExTRI2; PMID 36734409
- MGST1 (microsomal glutathione S-transferase 1): ExTRI2; PMID 38222654
- TNF (tumor necrosis factor): ExTRI2 (6 up, 0 down); PMID 31017694, 22609006, 36654751, 34400522, 32581829, 35750202
- BAX (BCL2 associated X, apoptosis regulator): ExTRI2 (2 up, 0 down); PMID 35140793, 20865015, 32942000
- GSTA1 (glutathione S-transferase alpha 1): ExTRI2 (2 up, 1 down); PMID 18476723, 36724962
- TSHB (thyroid stimulating hormone subunit beta): ExTRI2; PMID 7207596
- GSX1 (GS homeobox 1): ExTRI2; PMID 34484559
- RUNX2 (RUNX family transcription factor 2): ExTRI2; PMID 37085826
- RAPGEF5 (Rap guanine nucleotide exchange factor 5): ExTRI2 (2 up, 0 down); PMID 37265366
- COL1A2 (collagen type I alpha 2 chain): ExTRI2; PMID 24523358
- CCND1 (cyclin D1): ExTRI2; PMID 22684020
- GPX4 (glutathione peroxidase 4): ExTRI2 (5 up, 1 down); PMID 35968244, 36293552, 37891461, 38178661, 35105963, 38000722, 34977044, 31822343 and 1 more
- NOS2 (nitric oxide synthase 2): ExTRI2 (3 up, 1 down); PMID 22609006, 15767573, 31461945
- NFE2 (nuclear factor, erythroid 2): ExTRI2; PMID 36386168
- PGR (progesterone receptor): ExTRI2; PMID 36634873
- ABCA1 (ATP binding cassette subfamily A member 1): ExTRI2; PMID 22367622
- NQO1 (NAD(P)H quinone dehydrogenase 1): ExTRI2 (65 up, 57 down); PMID 24523358, 11439354, 35847598, 17462537, 24211725, 35093454, 23766848, 37432566 and 131 more
- COL4A4 (collagen type IV alpha 4 chain): ExTRI2; PMID 24523358
- OTUD1 (OTU deubiquitinase 1): ExTRI2; PMID 36829909, 35941131
- MYOG (myogenin): ExTRI2; PMID 36499650
- TKT (transketolase): ExTRI2; PMID 26811478, 30809937
- SLC17A5 (solute carrier family 17 member 5): ExTRI2; PMID 36718304
- RHOA (ras homolog family member A): ExTRI2; PMID 29330291
- LCN2 (lipocalin 2): ExTRI2; PMID 37958847
- CD36 (CD36 molecule (CD36 blood group)): ExTRI2; PMID 24224011
- FN1 (fibronectin 1): ExTRI2 (2 up, 2 down); PMID 24691097, 28986066, 24523358
- HPGDS (hematopoietic prostaglandin D synthase): ExTRI2 (2 up, 1 down); PMID 22736614, 35284456, 34703264, 31001831
- FTH1 (ferritin heavy chain 1): ExTRI2 (2 up, 1 down); PMID 35847598, 34388345, 36180832
- IL2RB (interleukin 2 receptor subunit beta): ExTRI2; PMID 30995469
- GSTP1 (glutathione S-transferase pi 1): ExTRI2 (2 up, 2 down); PMID 24523358, 24211725, 27086966, 15863507, 20621739
- VCAM1 (vascular cell adhesion molecule 1): ExTRI2 (3 up, 0 down); PMID 22609006, 15998244
- GCLC (glutamate-cysteine ligase catalytic subunit): ExTRI2 (17 up, 14 down); PMID 24523358, 14500406, 35093454, 35679981, 35739979, 22762311, 27484495, 31967368 and 30 more
- TOP2A (DNA topoisomerase II alpha): ExTRI2; PMID 26260527
- NRF1 (nuclear respiratory factor 1): ExTRI2; PMID 22476201, 27621311
- ALDH3A1 (aldehyde dehydrogenase 3 family member A1): ExTRI2; PMID 33419140, 23825090
- TG (thyroglobulin): ExTRI2; PMID 32689903
- G6PD (glucose-6-phosphate dehydrogenase): ExTRI2 (2 up, 1 down); PMID 24323934, 26583321, 30809937, 35453346
- MSRB2 (methionine sulfoxide reductase B2): ExTRI2; PMID 33479888
- LAMTOR5 (late endosomal/lysosomal adaptor, MAPK and MTOR activator 5): ExTRI2; PMID 35027562
- RBX1 (ring-box 1): ExTRI2; PMID 22448038
- CTSD (cathepsin D): ExTRI2; PMID 35883891
- MAP1LC3B (microtubule associated protein 1 light chain 3 beta): ExTRI2; PMID 23585825
- MSRB1 (methionine sulfoxide reductase B1): ExTRI2; PMID 33479888
- SLC27A2 (solute carrier family 27 member 2): ExTRI2; PMID 24224011
- GSTM5 (glutathione S-transferase mu 5): ExTRI2; PMID 31967368
- CRYZ (crystallin zeta): ExTRI2; PMID 28933402
- FASN (fatty acid synthase): ExTRI2; PMID 24224011
- GSTK1 (glutathione S-transferase kappa 1): ExTRI2 (6 up, 0 down); PMID 37432566, 22640941, 16083918, 18476723, 30608650, 23843041, 28933402
- SQSTM1 (sequestosome 1): ExTRI2 (4 up, 2 down); PMID 33854041, 28834760, 28380357, 35378824, 36939350, 31913745, 29656059, 31223046 and 3 more
- ACTA1 (actin alpha 1, skeletal muscle): ExTRI2; PMID 32104267
- PRDX5 (peroxiredoxin 5): ExTRI2 (2 up, 0 down); PMID 26037629, 30044981
- CYP2J2 (cytochrome P450 family 2 subfamily J member 2): ExTRI2; PMID 34162680
- TMEM119 (transmembrane protein 119): ExTRI2; PMID 36592659
- SOX2 (SRY-box transcription factor 2): ExTRI2; PMID 30352880
- KMT5A (lysine methyltransferase 5A): ExTRI2; PMID 32369110
- ICAM1 (intercellular adhesion molecule 1): ExTRI2 (2 up, 0 down); PMID 22609006
- SLCO1B1 (solute carrier organic anion transporter family member 1B1): ExTRI2; PMID 25280775
- HMOX1 (heme oxygenase 1): ExTRI2 (105 up, 81 down); PMID 36734409, 35679981, 35847598, 35093454, 37432566, 34388345, 21506927, 20104260 and 200 more
- FBN1 (fibrillin 1): ExTRI2; PMID 37365714
- CXCL12 (C-X-C motif chemokine ligand 12): ExTRI2; PMID 35750202
- ACTA2 (actin alpha 2, smooth muscle): ExTRI2; PMID 29899699
- CEBPB (CCAAT enhancer binding protein beta): ExTRI2; PMID 22138520
- GDNF (glial cell derived neurotrophic factor): ExTRI2; PMID 22982731
- HSPA4 (heat shock protein family A (Hsp70) member 4): ExTRI2; PMID 22118669, 18554531
- GSTM3 (glutathione S-transferase mu 3): ExTRI2; PMID 35487311
- DLL3 (delta like canonical Notch ligand 3): ExTRI2; PMID 31678831
- IL1B (interleukin 1 beta): ExTRI2; PMID 36654751, 33811904
- PPARGC1B (PPARG coactivator 1 beta): ExTRI2; PMID 28515152
- LRP1 (LDL receptor related protein 1): ExTRI2; PMID 32219872
- HIF1A (hypoxia inducible factor 1 subunit alpha): ExTRI2 (4 up, 0 down); PMID 31763849, 23867319, 32226544
- MSRA (methionine sulfoxide reductase A): ExTRI2; PMID 33479888
- CUL3 (cullin 3): ExTRI2; PMID 22448038

Repressed targets (129):
- ABCB1 (ATP binding cassette subfamily B member 1): ExTRI2 (1 up, 1 down); PMID 25841332, 36348721
- ABCC1 (ATP binding cassette subfamily C member 1 (ABCC1 blood group)): ExTRI2 (1 up, 2 down); PMID 19732748, 25031015, 18038766
- ABCC2 (ATP binding cassette subfamily C member 2): ExTRI2 (1 up, 2 down); PMID 25841332, 18038766, 36724962
- ABCC3 (ATP binding cassette subfamily C member 3): ExTRI2 (1 up, 2 down); PMID 25841332, 19345732, 22089114
- ABCG2 (ATP binding cassette subfamily G member 2 (JR blood group)): ExTRI2 (0 up, 2 down); PMID 25841332, 18038766
- ACOX2 (acyl-CoA oxidase 2): ExTRI2; PMID 33103077
- AIFM2 (AIF family member 2, ferroptosis suppressor): ExTRI2; PMID 35459868
- AKR1A1 (aldo-keto reductase family 1 member A1): ExTRI2; PMID 23305850
- AKR1B10 (aldo-keto reductase family 1 member B10): ExTRI2; PMID 25148906
- AKR1C1 (aldo-keto reductase family 1 member C1): ExTRI2 (1 up, 1 down); PMID 23766854, 37173953, 21489257, 22325485
- AKT1 (AKT serine/threonine kinase 1): ExTRI2 (1 up, 1 down); PMID 37688978, 22609006
- AMBP (alpha-1-microglobulin/bikunin precursor): ExTRI2; PMID 23766848
- APEX1 (apurinic/apyrimidinic endodeoxyribonuclease 1): ExTRI2; PMID 34126181
- ARHGAP1 (Rho GTPase activating protein 1): ExTRI2; PMID 30198307
- ATF3 (activating transcription factor 3): ExTRI2; PMID 29210072
- ATF4 (activating transcription factor 4): ExTRI2; PMID 21087962
- ATL1 (atlastin GTPase 1): ExTRI2; PMID 35459868, 36264074, 36893885
- B3GAT1 (beta-1,3-glucuronyltransferase 1): ExTRI2; PMID 27687306
- B3GAT2 (beta-1,3-glucuronyltransferase 2): ExTRI2; PMID 19129213
- BBC3 (BCL2 binding component 3): ExTRI2 (0 up, 4 down); PMID 24769730, 27308418
- BCL2 (BCL2 apoptosis regulator): ExTRI2 (2 up, 6 down); PMID 26301506, 22743616, 24769730, 20865015, 35140793, 30995469, 22275372, 32942000 and 1 more
- BCL2L1 (BCL2 like 1): ExTRI2 (0 up, 4 down); PMID 27815660, 22072718, 22743616, 23275004, 29053012
- BCL2L11 (BCL2 like 11): ExTRI2 (0 up, 4 down); PMID 24769730, 27308418
- BRD4 (bromodomain containing 4): ExTRI2; PMID 37699016
- CASP3 (caspase 3): ExTRI2 (1 up, 1 down); PMID 31217836, 16137655
- CAT (catalase): ExTRI2 (4 up, 5 down); PMID 35739979, 32216128, 34246709, 38222654, 34166692, 34484559, 35002735, 26674355 and 8 more
- CBR3 (carbonyl reductase 3): ExTRI2; PMID 20806931
- CBS (cystathionine beta-synthase): ExTRI2; PMID 38211443
- CCL11 (C-C motif chemokine ligand 11): ExTRI2; PMID 23061798
- CCL2 (C-C motif chemokine ligand 2): ExTRI2 (1 up, 1 down); PMID 26402697, 23507082
- CD274 (CD274 molecule): ExTRI2 (3 up, 4 down); PMID 33649593, 32522567, 34381706, 33640623, 32272498, 35753125
- CDH1 (cadherin 1): ExTRI2 (0 up, 2 down); PMID 22684020, 36998992
- CDK6 (cyclin dependent kinase 6): ExTRI2; PMID 36882524
- CDO1 (cysteine dioxygenase type 1): ExTRI2; PMID 31107239
- CEBPA (CCAAT enhancer binding protein alpha): ExTRI2; PMID 22936178
- CES1 (carboxylesterase 1): ExTRI2 (1 up, 1 down); PMID 33103077, 22776248
- CTNNB1 (catenin beta 1): ExTRI2; PMID 28583303
- CUL4A (cullin 4A): ExTRI2; PMID 33895141
- CXCL3 (C-X-C motif chemokine ligand 3): ExTRI2; PMID 25280775
- CXCL8 (C-X-C motif chemokine ligand 8): ExTRI2; PMID 33899586, 25377948
- CYP2A13 (cytochrome P450 family 2 subfamily A member 13): ExTRI2; PMID 20402460
- DDIT3 (DNA damage inducible transcript 3): ExTRI2 (0 up, 2 down); PMID 23213463, 29210072, 31883977
- EGLN1 (egl-9 family hypoxia inducible factor 1): ExTRI2; PMID 31763849
- EGLN2 (egl-9 family hypoxia inducible factor 2): ExTRI2; PMID 29899699
- EPHX1 (epoxide hydrolase 1): ExTRI2; PMID 19129213
- ERBB3 (erb-b2 receptor tyrosine kinase 3): ExTRI2; PMID 31416841
- ESR1 (estrogen receptor 1): ExTRI2; PMID 34575683
- FABP4 (fatty acid binding protein 4): ExTRI2 (0 up, 2 down); PMID 22936178, 23507082
- FGF21 (fibroblast growth factor 21): ExTRI2 (1 up, 1 down); PMID 25270507, 29634312
- FTL (ferritin light chain): ExTRI2; PMID 25148906
- GBE1 (1,4-alpha-glucan branching enzyme 1): ExTRI2; PMID 27044864
- GCLM (glutamate-cysteine ligase modifier subunit): ExTRI2 (8 up, 10 down); PMID 24523358, 19520915, 35739979, 27484495, 37108769, 30545629, 29352001, 25148906 and 12 more
- GGTLC1 (gamma-glutamyltransferase light chain 1): ExTRI2; PMID 25148906
- GLO1 (glyoxalase I): ExTRI2; PMID 29046313
- GLS (glutaminase): ExTRI2; PMID 33672789
- GPX2 (glutathione peroxidase 2): ExTRI2 (4 up, 3 down); PMID 16794261, 31967368, 18559366, 31903165, 23271678, 15923610, 22180572, 24667526
- GPX3 (glutathione peroxidase 3): ExTRI2; PMID 31461945, 31035086
- GSN (gelsolin): ExTRI2; PMID 22684020
- GSR (glutathione-disulfide reductase): ExTRI2 (1 up, 1 down); PMID 22781654, 31001831
- GSS (glutathione synthetase): ExTRI2; PMID 35739979, 31001831
- GSTA4 (glutathione S-transferase alpha 4): ExTRI2; PMID 23724128
- GSTM1 (glutathione S-transferase mu 1): ExTRI2 (1 up, 1 down); PMID 31961719, 22964642
- GZMB (granzyme B): ExTRI2; PMID 27687306
- HAMP (hepcidin antimicrobial peptide): ExTRI2; PMID 26546695, 35269771
- HBG1 (hemoglobin subunit gamma 1): ExTRI2; PMID 36978988
- HES1 (hes family bHLH transcription factor 1): ExTRI2; PMID 28821430
- IFNB1 (interferon beta 1): ExTRI2; PMID 34400522, 26195781
- IFNG (interferon gamma): ExTRI2; PMID 36734409
- IGF1R (insulin like growth factor 1 receptor): ExTRI2 (1 up, 1 down); PMID 31267557, 31416841
- IKBKB (inhibitor of nuclear factor kappa B kinase subunit beta): ExTRI2 (2 up, 8 down); PMID 26301506, 22743616, 25926686, 20600852, 38170368, 21795997, 25930007, 23906629 and 1 more
- IL6 (interleukin 6): ExTRI2 (1 up, 3 down); PMID 23906629, 34400522, 36734409, 33811904
- IRF8 (interferon regulatory factor 8): ExTRI2; PMID 28515152
- KDM1A (lysine demethylase 1A): ExTRI2; PMID 34942999
- KYNU (kynureninase): ExTRI2 (0 up, 2 down); PMID 36765792, 35626147
- MAFB (MAF bZIP transcription factor B): ExTRI2; PMID 28515152
- MAP1LC3A (microtubule associated protein 1 light chain 3 alpha): ExTRI2; PMID 30245856
- MAP3K5 (mitogen-activated protein kinase kinase kinase 5): ExTRI2 (1 up, 1 down); PMID 21295136, 32454347
- MAPK8 (mitogen-activated protein kinase 8): ExTRI2; PMID 32454347
- MAPT (microtubule associated protein tau): ExTRI2; PMID 33371862, 29407955
- MIR181C (microRNA 181c): ExTRI2; PMID 31717324
- MITF (melanocyte inducing transcription factor): ExTRI2 (0 up, 2 down); PMID 28583303
- MRC1 (mannose receptor C-type 1): ExTRI2; PMID 36274148
- MUC5AC (mucin 5AC, oligomeric mucus/gel-forming): ExTRI2; PMID 36421442
- NEIL2 (nei like DNA glycosylase 2): ExTRI2; PMID 20446768, 34329734
- NFATC1 (nuclear factor of activated T cells 1): ExTRI2 (0 up, 2 down); PMID 28515152
- NFE2L2 (NFE2 like bZIP transcription factor 2): ExTRI2 (157 up, 465 down); PMID 37085826, 31552902, 37842750, 15899855, 16449638, 33044988, 22743616, 26301506 and 621 more
- NFKB1 (nuclear factor kappa B subunit 1): ExTRI2; PMID 38170368
- NGF (nerve growth factor): ExTRI2; PMID 21596795
- NINJ2 (ninjurin 2): ExTRI2; PMID 30442144
- NOX4 (NADPH oxidase 4): ExTRI2; PMID 25484314
- NUP62 (nucleoporin 62): ExTRI2 (1 up, 2 down); PMID 28846113, 33087706, 33603948, 28959260, 23242280
- OGG1 (8-oxoguanine DNA glycosylase): ExTRI2; PMID 34126181
- PBRM1 (polybromo 1): ExTRI2; PMID 32866624
- PCNA (proliferating cell nuclear antigen): ExTRI2 (0 up, 2 down); PMID 28821430, 32132961
- PGAM5 (PGAM family member 5, mitochondrial serine/threonine protein phosphatase): ExTRI2 (1 up, 2 down); PMID 27815660, 17046835, 36780919, 18387606, 22072718, 29053012, 32500386
- PHKA1 (phosphorylase kinase regulatory subunit alpha 1): ExTRI2; PMID 27044864
- PINK1 (PTEN induced kinase 1): ExTRI2 (1 up, 1 down); PMID 26555609, 33591165
- POSTN (periostin): ExTRI2; PMID 36421442
- PPARG (peroxisome proliferator activated receptor gamma): ExTRI2 (0 up, 4 down); PMID 22684020, 20089859, 34857443, 22936178
- PRDX1 (peroxiredoxin 1): ExTRI2 (2 up, 4 down); PMID 18084904, 22609006, 17234762, 14673141, 19129213
- PRL (prolactin): ExTRI2 (0 up, 9 down); PMID 18687751, 19246624, 21538727, 30030101
- PROM1 (prominin 1): ExTRI2; PMID 36274148
- PSD4 (pleckstrin and Sec7 domain containing 4): ExTRI2; PMID 38106234
- PTGR1 (prostaglandin reductase 1): ExTRI2 (1 up, 1 down); PMID 35093454, 33889302
- PTGS2 (prostaglandin-endoperoxide synthase 2): ExTRI2 (1 up, 1 down); PMID 35968244, 32454696, 35362892
- RHOT2 (ras homolog family member T2): ExTRI2; PMID 28839075
- RSPO3 (R-spondin 3): ExTRI2; PMID 25531322
- S100P (S100 calcium binding protein P): ExTRI2 (1 up, 1 down); PMID 26078391
- SCD (stearoyl-CoA desaturase): ExTRI2; PMID 33264619
- SELENBP1 (selenium binding protein 1): ExTRI2; PMID 33907880
- SETX (senataxin): ExTRI2; PMID 34526504
- SLC7A11 (solute carrier family 7 member 11): ExTRI2 (6 up, 6 down); PMID 28805788, 36724254, 35592903, 33775773, 36308866, 31949285, 35968244, 34151236 and 6 more
- SMAD7 (SMAD family member 7): ExTRI2 (0 up, 2 down); PMID 31059771
- SOD2 (superoxide dismutase 2): ExTRI2 (1 up, 2 down); PMID 35750202, 38222654, 35401244, 26118597
- SOX9 (SRY-box transcription factor 9): ExTRI2 (0 up, 2 down); PMID 35204144, 33173725
- SUCLG1 (succinate-CoA ligase GDP/ADP-forming subunit alpha): ExTRI2; PMID 15640523
- SULT2A1 (sulfotransferase family 2A member 1): ExTRI2 (0 up, 2 down); PMID 21538727, 30030101
- SYP (synaptophysin): ExTRI2; PMID 36300510
- TBXAS1 (thromboxane A synthase 1): ExTRI2; PMID 23766848
- TGFB1 (transforming growth factor beta 1): ExTRI2 (1 up, 2 down); PMID 28986066, 24523358
- TRIM25 (tripartite motif containing 25): ExTRI2; PMID 34403689
- TXN (thioredoxin): ExTRI2 (2 up, 2 down); PMID 23867319, 22353756, 31416841, 33479888
- TXNIP (thioredoxin interacting protein): ExTRI2; PMID 32454347
- TXNRD1 (thioredoxin reductase 1): ExTRI2 (5 up, 5 down); PMID 30619751, 31367013, 37575200, 34673143, 33862517, 37172476, 31903165, 30808560 and 1 more
- UGT1A1 (UDP glucuronosyltransferase family 1 member A1): ExTRI2 (2 up, 2 down); PMID 17259171, 30030101
- UGT1A6 (UDP glucuronosyltransferase family 1 member A6): ExTRI2; PMID 30030101
- UTRN (utrophin): ExTRI2; PMID 28494652
- VEGFA (vascular endothelial growth factor A): ExTRI2 (1 up, 1 down); PMID 30574749, 24844779
- WNT5A (Wnt family member 5A): ExTRI2; PMID 31941926

Targets with no sign in the literature, given a positive sign by the database's default rules (31):
- ABCB11 (ATP binding cassette subfamily B member 11): ExTRI2; PMID 32738332
- ACSL4 (acyl-CoA synthetase long chain family member 4): ExTRI2; PMID 38178661
- AIFM1 (apoptosis inducing factor mitochondria associated 1): ExTRI2; PMID 35177586
- AREG (amphiregulin): ExTRI2; PMID 24921206
- CCNG1 (cyclin G1): ExTRI2; PMID 35751391
- CDKN1A (cyclin dependent kinase inhibitor 1A): ExTRI2; PMID 35751391
- DAPK1 (death associated protein kinase 1): ExTRI2; PMID 34348268
- EGFR (epidermal growth factor receptor): ExTRI2; PMID 37305533
- FMO3 (flavin containing dimethylaniline monoxygenase 3): ExTRI2; PMID 26616280
- GPX1 (glutathione peroxidase 1): ExTRI2; PMID 34246709, 36547847
- GULP1 (GULP PTB domain containing engulfment adaptor 1): ExTRI2; PMID 32817372
- HAVCR1 (hepatitis A virus cellular receptor 1): ExTRI2; PMID 32385622
- HSPA1B (heat shock protein family A (Hsp70) member 1B): ExTRI2; PMID 22353756
- IL31RA (interleukin 31 receptor A): ExTRI2; PMID 20486766
- KHDRBS1 (KH RNA binding domain containing, signal transduction associated 1): ExTRI2; PMID 32526292
- MAPK1 (mitogen-activated protein kinase 1): ExTRI2; PMID 37305533
- MARCKSL1 (MARCKS like 1): ExTRI2; PMID 18687751
- MCM3 (minichromosome maintenance complex component 3): ExTRI2; PMID 27621311
- ME1 (malic enzyme 1): ExTRI2; PMID 33619771
- ME3 (malic enzyme 3): ExTRI2; PMID 33619771
- MFN2 (mitofusin 2): ExTRI2; PMID 31726083
- MSRB3 (methionine sulfoxide reductase B3): ExTRI2; PMID 33479888
- NFE2L1 (NFE2 like bZIP transcription factor 1): ExTRI2; PMID 29255090
- PALB2 (partner and localizer of BRCA2): ExTRI2; PMID 26649820
- PRKAA1 (protein kinase AMP-activated catalytic subunit alpha 1): ExTRI2; PMID 37810967
- SLC33A1 (solute carrier family 33 member 1): ExTRI2; PMID 34414377
- SMARCA4 (SWI/SNF related BAF chromatin remodeling complex subunit ATPase 4): ExTRI2; PMID 32866624
- STK11 (serine/threonine kinase 11): ExTRI2; PMID 32866624
- TFAM (transcription factor A, mitochondrial): ExTRI2; PMID 27223823
- TNFSF10 (TNF superfamily member 10): ExTRI2; PMID 32942000
- TP53 (tumor protein p53): ExTRI2; PMID 32942000
